nr1d1 (ZFIN:ZDB-GENE-050105-1)
Organism: Danio rerio
Type: Gene Ontology causal activity model

Annotated activities:
- nr1d1 has DNA-binding transcription repressor activity, RNA polymerase II-specific [mutant phenotype: PMID 17496157]
- nr1d1 acts causally upstream of or within circadian regulation of gene expression [mutant phenotype: PMID 27171500]
- nr1d1 acts causally upstream of or within regulation of locomotor rhythm [mutant phenotype: PMID 27171500]
- nr1d1 acts causally upstream of or within regulation of gene expression [genetic interaction: PMID 27171500]
- nr1d1 acts causally upstream of or within autophagy [mutant phenotype: PMID 27171500]
- nr1d1 has sequence-specific DNA binding [direct assay: PMID 17496157]
Other statements:
- nr1d1 (located in chromatin) [direct assay: PMID 27171500]